One subsystem of Kulyashov2020 - Genome-Scale Metabolic Model for Geobacillus icigianus (BioModels BIOMD0000001091), a genome-scale metabolic model of Geobacillus icigianus: 2 reactions and 4 genes.
The model assigns no subsystems; reactions are grouped by the KEGG pathway of their KEGG reaction, so a group may be only a fragment of its pathway.

- ATP + L-Glutamate + tRNA-Glu -> AMP + L-Glutamyl-tRNA-Glu + H+ + PPi in the cytosol. L-glutamate:tRNA(Glu) ligase (AMP-forming) (EC 6.1.1.17, 6.1.1.24), encoded by KFX32754.1 and EP10_11890.
- H+ + Selenophosphate + L-Seryl-tRNA(Sec) <-> Phosphate + L-Selenocysteinyl-tRNA(Sec) in the cytosol. selenophosphate:L-seryl-tRNASec selenium transferase (EC 2.9.1.1), encoded by KFX36765.1 and EP10_00390.

Subsystem: Aminoacyl-tRNA biosynthesis